Pathway: chorismate biosynthesis
Organism: Campylobacter fetus subsp. fetus (strain 82-40)

Class: Metabolic intermediate biosynthesis

Sub-pathway: chorismate from D-erythrose 4-phosphate and phosphoenolpyruvate
Step 2 of 7: 3-dehydroquinate synthase, gene aroB (CFF8240_0854), UniProt A0RP96, EC 4.2.3.4
  7-phospho-2-dehydro-3-deoxy-D-arabino-heptonate = 3-dehydroquinate + phosphate [RHEA:21968]
  Cofactors: Co(2+), Zn(2+), NAD(+)
  Location: Cytoplasm
  Evidence for the pathway: by sequence model
Step 6 of 7: 3-phosphoshikimate 1-carboxyvinyltransferase, gene aroA (CFF8240_1252), UniProt A0RQC5, EC 2.5.1.19
  3-phosphoshikimate + phosphoenolpyruvate => 5-O-(1-carboxyvinyl)-3-phosphoshikimate + phosphate [RHEA:21256]
  Location: Cytoplasm
  Function: Catalyzes the transfer of the enolpyruvyl moiety of phosphoenolpyruvate (PEP) to the 5-hydroxyl of shikimate-3-phosphate (S3P) to produce enolpyruvyl shikimate-3-phosphate and inorganic phosphate.
  Evidence for the pathway: by sequence model
Step 7 of 7: Chorismate synthase, gene aroC (CFF8240_1741), UniProt A0RRM6, EC 4.2.3.5
  5-O-(1-carboxyvinyl)-3-phosphoshikimate = chorismate + phosphate [RHEA:21020]
  Cofactors: FMNH2
  Function: Catalyzes the anti-1,4-elimination of the C-3 phosphate and the C-6 proR hydrogen from 5-enolpyruvylshikimate-3-phosphate (EPSP) to yield chorismate, which is the branch point compound that serves as the starting substrate for the three terminal pathways of aromatic amino acid biosynthesis. This reaction introduces a second double bond into the aromatic ring system.
  Evidence for the pathway: by sequence model
